Reaction: hexadecanoate + ATP + a soluble [acyl-carrier protein] = diphosphate + AMP + O-(S-hexadecanoylpantetheine-4'-phosphoryl)-L-serine residue
Mass and charge balanced.
Compounds:
- hexadecanoate (MNXM108; chebi:7896), C16H31O2, charge -1, SMILES CCCCCCCCCCCCCCCC(=O)[O-]
- ATP (MNXM3; chebi:30616), C10H12N5O13P3, charge -4, SMILES NC1=NC=NC2=C1N=CN2[C@@H]1O[C@H](COP(=O)([O-])OP(=O)([O-])OP(=O)([O-])[O-])[C@@H](O)[C@H]1O
- a soluble [acyl-carrier protein] (MNXM740695; metacycM:ACP), C14H25N3O8PS*2, charge -1, SMILES [*]N[C@@H](COP(=O)([O-])OCC(C)(C)[C@@H](O)C(=O)NCCC(=O)NCCS)C([*])=O
- diphosphate (MNXM11; chebi:33019), HO7P2, charge -3, SMILES [H]OP(=O)([O-])OP(=O)([O-])[O-]
- AMP (MNXM728294; chebi:456215), C10H12N5O7P, charge -2, SMILES NC1=NC=NC2=C1N=CN2[C@@H]1O[C@H](COP(=O)([O-])[O-])[C@@H](O)[C@H]1O
- O-(S-hexadecanoylpantetheine-4'-phosphoryl)-L-serine residue (MNXM728537; chebi:78483), C30H55N3O9PS*2, charge -1, SMILES [*]N[C@@H](COP(=O)([O-])OCC(C)(C)[C@@H](O)C(=O)NCCC(=O)NCCSC(=O)CCCCCCCCCCCCCCC)C([*])=O

The same reaction in each source database:
- MetaCyc: palmitate + a soluble [acyl-carrier protein] + ATP => a palmitoyl-[acp] + AMP + diphosphate

Names: long-chain-fatty-acid--[acyl-carrier-protein] ligase
EC numbers: 6.2.1.20 (long-chain-fatty-acid--[acyl-carrier-protein] ligase)
Source identifiers: MetaCyc RXN-13267
MetaNetX MNXR117986
